Proposed mechanism for opioid modulation for TLR
Mechanism(s) involved in Opioid drug abuse modulation of HAND. Raini Dutta, et al. Curr HIV Res. ;10(5):469-477. PMC3565579, F1

Proposed mechanism for opioid modulation for TLR. Morphine leads to superactivation of adenylyl cyclase and increase intracellular cAMP levels. cAMP activates p38MAPK in turn leading to CREB (cAMP response element-binding)phosphorylation and nuclear translocation, leading transcription of its target genes. Surface receptor (TLR4, TLR2) and endosomal receptors (TLR7 and TLR9) mediate through MyD88 dependent pathway. Upon activation of TLR 2 and 4 by their cognate ligands, MyD88 recruits IRAK4, thereby allowing the association of IRAK1. IRAK4 then induces the phosphorylation of IRAK1. TRAF6 (Tumour Necrosis Factor-Receptor-Associated Factor-6) is then recruited to the receptor complex, by associating with phosphorylated IRAK1. Phosphorylated IRAK1 and TRAF6 then dissociate from the receptor to form a complex with TBK1 (TGF-Beta-Activated Kinase-1)- a ubiquitin ligases (Ub). This leads to the ubiquitylation of TRAF6, which induces the activation of TAK1. TAK1, in turn, phosphorylates p38MAPK (mitogen activated protein kinase). p38 phosphorylates CREB and induce the expression of its target genes. TAK1 also phosphorylates NEMO (nuclear factor-κB (NF-κB) essential modulator) which having IKK complex (Inhibitor of Kappa Light Polypeptide Gene Enhancer in B-Cells Kinase). The IKK complex then phosphorylates I-KappaB, which leads to its ubiquitylation and subsequent degradation. This allows NF-KappaB to translocate to the nucleus and induce the expression of its target genes. TRIF and TRAM link TLR4 to pathways that lead to TBK1 (TANK Binding Kinase-1) and IRF3 activation (i.e., the MyD88-independent pathway).

Candidate Homo sapiens genes, from OCR of the figure and alias matching: LBP, CD4, TLR3, TBK1, IRF3, TLR1, TLR2, TLR6, TIRAP, TLR4
Candidate Mus musculus genes, from OCR of the figure and alias matching: Lbp, Cd4, Tlr3, Tbk1, Irf7, Ifna, Tlr1, Tlr2, Tlr6, Tirap, Tlr4
